flagellar protein FlgJ (flgJ, PA1085)

Organism: Pseudomonas aeruginosa PAO1
Location: Periplasmic
General function: bacterial-type flagellum assembly
Specific function: lysozyme activity, amidase activity, hydrolase activity, acting on glycosyl bonds